Flufenamic Acid
Bos taurus, Comparative Toxicogenomics Database, MeSH D005439

Effects on cell and tissue processes:
- Flufenamic Acid inhibits the reaction [Thapsigargin results in increased manganese ion transmembrane transport], in Adrenal Medulla, Chromaffin Cells, Cells, Cultured (PMID 12183654)
- Flufenamic Acid inhibits the reaction [[Thapsigargin results in increased manganese ion transmembrane transport] which results in increased uptake of Manganese], in Adrenal Medulla, Chromaffin Cells, Cells, Cultured (PMID 12183654)
